Caption: Proposed biosynthetic pathway to lankacidin C. The gene cluster, which has been shown to be sufficient for lankacidin biosynthesis, encodes five assembly-line proteins, LkcA (a hybrid NRPS/PKS subunit), LkcB (a discrete DH), LkcC, LkcF, and LkcG, together containing a total of only four KS domains, although eight KS-mediated extension cycles are required. One possibility that agrees with phylogenetic analysis of KS substrate specificity is shown here, in which the assembly-line incorporates multiple copies of the proteins LkcB, LkcC and LkcF (see ref. for an alternate view). The starter unit may be either pyruvoyl-ACP or lactoyl-ACP, both derived from 1,3-bisphosphoglycerate. However, we and others have found that in an LkcE-deleted mutant, only the lactoyl form of the first free intermediate LC-KA05 accumulates (Supplementary Fig. ), so we propose that lactoyl-ACP serves as the starter unit. The enzyme responsible for acetyl transfer at C-7 likewise remains to be determined, although a candidate is LkcH, which shows homology to isochorismatases. The object of this study, LkcE, catalyzes the critical macrocyclization reaction of LC-KA05 (1), resulting in lankacidinol A (2). The carbons implicated in the ring closure are indicated in red. Domain abbreviations: C, condensation; A, adenylation; PCP, peptidyl carrier protein; KS, ketosynthase; DH, dehydratase; KR, ketoreductase; MT, C-methyltransferase; ACP, acyl carrier protein; TE, thioesterase
Paper: Insights into a dual function amide oxidase/macrocyclase from lankacidin biosynthesis. Jonathan Dorival, et al. Nat Commun. 2018;9:3998. PMC6162330, F1
Pathway figure: Proposed biosynthetic pathway to lankacidin C
